Nat8f7 (MGI:MGI:3782661)
GO-CAM causal activity model. Organism: Mus musculus.

Annotated activities:
- Nat8f7 has histone H4 acetyltransferase activity [PMID 25123547]
Other statements:
- Nat8f7 (located in nuclear membrane) [PMID 25123547]
- Nat8f7 (located in nucleus) [PMID 25123547]